Pathway figure: Alterations of the KP in EAE and MS
Paper: Kynurenines and Multiple Sclerosis: The Dialogue between the Immune System and the Central Nervous System. Cecilia Rajda, et al. Int J Mol Sci. 2015 Aug;16(8):18270-18282. PMC4581244, Figure 1
Possible Homo sapiens genes, matched automatically to the figure's text: HLA-DRB1, IFNG, KMO

Caption: Alterations of the KP in EAE and MS. Alterations in the kynurenine pathway in EAE and MS—this schematic picture summarizes the alterations of the different kynurenine metabolites and enzymes in the animal model and human disease based on the presently published data. For list of abbreviations see page 9.
